Text mining of the figure suggests these Homo sapiens genes: CD28, CALR, SOX2, VAV1, RYR2, SYT7, CDC20, ATG9A, TRIB3, SENP2, RNF167, NEDD4, ORAI1, CUL3, MEF2A, FOXM1

Caption: Ca2+ signaling regulates posttranslational modifications (PTMs) of proteins. Ca2+ signaling modulates six major PTMs. Phosphorylation: Ca2+ initiate a signaling cascade by binding to Calmodulin (CaM), subsequently activating kinases such as CaMKII and AMPK. Activated kinases phosphorylate specific proteins including Ryanodine Receptor 2 (RyR2), synaptotagmin 7 (Syt7), and ATP-sensitive potassium channel (KATP) involved in muscle contraction and neurotransmission [218, 219]. Ca2+ oscillations directly activate CaMKII to phosphorylates Emi2/XErp1, while Calcineurin (CaN) to dephosphorylates XErp1/Cdc20, thus regulating the exit of meiosis and fertilization [220, 221]. Methylation: Ca2+ signaling might influence protein methylation by regulating methyltransferases or Ca2+-associated proteins. Calmodulin methylation at Lys-115 impacts its target interactions. CD28 activation enhances protein arginine methyltransferases (PRMT) activity, resulting in the arginine methylation of proteins such as Vav1 [222, 223]. Ca2+ signaling affects SOX2 expression by inhibiting H3K27me3 levels. Ca2+-dependent protein arginine deiminases (PADs) can catalyze histone citrullination to dynamically and antagonistically cooperates with methylation [20]. Acetylation: Ca2+ modulates protein acetylation. Ca2+ binding inhibits parvalbumin acetylation, and influences Calmodulin and Calreticulin acetylation. It can influence overall protein acetylation levels by modulating the activity of transacetylase (TAase) [224]. Calreticulin (CALR) is acetylated at lysine residues K359 and K363, which essential for the interaction between CALR and ATG9A and depends on the Ca2+-binding capacity of its C-terminal domain [225]. In addition, mitochondrial Ca2+ promote acetyl-CoA production to drove histone H3K27 acetylation at the tribbles homolog 3 locus [206]. Glycosylation: Ca2+ signaling modulates glycosylation by the glycosyltransferase or its cofactors. The glycosylation of Capsular polysaccharide phosphotransferase Y (CPsY), Growth arrest-specific protein 1 (Gas1p) and pH-response regulator 1 (Phr1) are regulated under a high Ca2+ condition [226, 227]. PLCβ-mediated intracellular Ca2+ stores release promotes scavenger receptor SR-A glycosylation. In addition, Ca2+ toolkits such as STIM1, Orai1, and Cav3.2 undergo glycosylation modification. Ubiquitination: Ca2+, CaM, and CaM-dependent kinases, along with their signaling pathways, influence protein ubiquitination. Elevated Ca2+ levels could enhance ubiquitin–proteasome system regulation. Increased cytosolic Ca2+ activates neural precursor cell expressed, developmentally down‑regulated 4 (Nedd4) [211], ring finger protein 167 (RNF167), ubiquitin-specific protease 6 (TRE17), and cullin 3 ubiquitinase to affect targets function or lead to degradation [228]. Furthermore, after being ubiquitinated, Ca2+ signaling-related proteins are degraded in lysosomes through endocytosis-mediated processes. SUMOylation: Ca2+ signaling modulates SUMOylation at global or individual protein levels. KCl enhances global SUMOs conjugation with proteins reliant on Ca2+ influx. FOXM1 and MEF2A SUMOylation were regulated by the cytoplasmic Ca2+ fluctuation. Conversely, Ca2+ can suppress global SUMOylation via calpain-mediated cleavage of SUMO-activating enzyme subunit 2 (SAE2) [229]. In addition, the SENP2–PLCβ4 signaling axis regulates Ca2+ release from the neuronal ER and maintains Ca2+ homeostasis by altering the SUMO status of PLCβ4 [61]. Emi2: FBXO43 F-Box protein 43, Plx1 Xenopus polo-like kinase, XErp1 Xenopus Emi1-related protein 1, Vav1 Vav guanine nucleotide exchange factor 1, HDACs Histone deacetylases, ATG9A Autophagy related 9A, TRIB3 Tribbles pseudokinase 3, Gdt1p Gcr1-dependent translation factor 1, Gas1p β-1,3-glucanosyltransferase 1, Phr1 pH-response regulator 1, P2Y6R Pyrimidinergic receptor P2Y6, SR-A Scavenger receptor class A, CUL3 Cullin-3, AMPAR α-amino-3-hydroxy-5-methyl-4-isoxazolepropionic acid receptor, MEF2A Myocyte enhancer factor 2A, FOXM1 Forkhead box protein M1, SENP2 Sentrin-specific protease 2
Paper: Gene expression regulation by Ca2+ signaling: an updated systematic review. Meng Zou, et al. Cell Mol Biol Lett. 2026;31(NA). PMC13041220, F4
Pathway figure: Ca2+ signaling regulates posttranslational modifications (PTMs) of proteins
